Pathway figure: Regulation of chromatin structure by drugs of abuse
Paper: Chromatin regulation in drug addiction and depression. William Renthal, et al. Dialogues Clin Neurosci. 2009 Sep;11(3):257-268. PMC2834246, F2
Possible Homo sapiens genes, matched automatically to the figure's text: HDAC5, NPY, BDNF, CDK5, FOSB

Caption: Regulation of chromatin structure by drugs of abuse. Drug-induced signaling events are depicted for psychostimulants such as cocaine and amphetamine. These drugs increase cAMP levels in striatum, which activates protein kinase A (PKA) and leads to phosphorylation of its targets. This includes the cAMP response element binding protein (CREB), the phosphorylation of which induces its association with the histone acetyltransferase, CREB binding protein (CBP) to acetylate histones and facilitate gene activation. This is known to occur on many genes including fosB and c-fos in response to psychostimulant exposure. AFosB is also upregulated by chronic psychostimulant treatments, and is known to activate certain genes (eg, cdk5) and repress others (eg, c-fos) where it recruits HDAC1 as a corepressor. This repression of c-fos also involves increased repressive histone methylation, which is thought to occur via the induction of specific histone methyltransferases (HMTs). In addition, cocaine regulates the HMT, KMT1 C/G9a, which alters histone H3 methylation on K9. It is not yet known how cocaine regulates histone demethylases (HDM) or DNA methyltransferases (DNMTs). Cocaine also activates the mitogen activated protein kinase (MAPK) cascade, which through MSK1 can phosphorylate CREB and histone H3 at serine 10. Cocaine promotes H3 phosphorylation via a distinct pathway, whereby PKA activates protein phosphatase 2A, leading to the dephosphorylation of serine 97 of DARPP32. This causes DARPP32 to accumulate in the nucleus and inhibit protein phosphatase-1 (PP1) which normally dephosphorylates H3. Chronic exposure to psychostimulants increases glutamatergic stignaling from the prefrontal cortex to the NAc. Glutamatergic signaling elevates Ca2+ levels in NAc postsynaptic elements where it activates CaMK (calcium/calmodulin protein kinases) signaling, which, in addition to phosphorylating CREB, also phosphorylates HDAC5. This results in nuclear export of HDAC5 and increased histone acetylation on its target genes (eg, NK1R[NK1 or substance P receptor]). From ref 8: Tsankova N, Renthal W, Kumar A, Nestler EJ. Epigenetic regulation in psychiatric disorders. Nat Rev Neurosci. 2007;8:355-367.
